ABO blood group biosynthesis

Organism: Homo sapiens
Source: Reactome R-HSA-9033807; GO: oligosaccharide biosynthetic process (GO:0009312)

Perhaps the most important and widely studied blood group is the ABO blood group. It consists of antigens found on the outer surface of red cells and corresponding antibodies in plasma. The majority of the world's population (~80%) are 'secretors' which means that the antigens present in their blood will also be found in other body fluids such as saliva. An individual can be a Secretor (Se) or a non-secretor (se) and this is completely independent of whether the individual is of blood type A, B, AB, or O. From a very early age, the immune system develops antibodies against whichever ABO blood group antigens are not found on the individual's RBCs. Thus, a blood group A individual will have anti-B antibodies and a blood group B individual will have anti-A antibodies. Individuals with the most common blood group, O, will have both anti-A and anti-B in their plasma. Blood group AB is the least common, and these individuals will have neither anti-A nor anti-B in their plasma.
The primary structure of these antigens is an oligosaccharide precursor sequence on to which one or more sugars are attached at specific locations. The blood group oligosaccharide antigens A, B and H are produced by enzymes expressed by these genes and form the basis of the ABO 'blood type' phenotypes. A and B antigens were originally identified on red blood cells (RBCs) but later identified on other cell types and in bodily secretions. The ABO blood group system is important in blood transfusion, cell/tissue/organ transplantation and forensic evidence at crime scenes.
The H antigen is formed with the addition of a fucose sugar onto one of two precursor oligosaccharide sequences (Type 1 chains are Gal β1,3 GlcNAc β1,3 Gal R and Type 2 chains are Gal β1,4 GlcNAc β1,3 Gal R; where R is a glycoprotein (Type 1) or glycosphingolipid (Type 2). Type 2 chains are only found on RBCs, epithelial cells and endothelial cells. The H gene expressed in hematopoietic cells produces α-1,2-fucosyltransferase 1 (FUT1) which adds a fucose to Type 2 chains to form the H antigen in non-secretors. Type 1 chains are found in secretors. The Se gene expressed in secretory glands produces α-1,2-fucosyltransferase 2 (FUT2) which adds a fucose to Type 1 chains to form the H antigen in secretors.
The H antigen is abundant in individuals with blood group O and is the essential precursor for the production of A and B antigens. A and B antigens are formed by the action of glycosyltransferases encoded by functional alleles at the ABO genetic locus. The co dominant A allele encodes A transferase, which transfers an N acetylgalactosamine (GalNAc) sugar to the H antigen forming the A antigen. Similarly, the co dominant B allele encodes B transferase, which transfers a galactose (Gal) sugar to the H antigen forming the B antigen. Individuals who have both A and B alleles form the AB antigen. Individuals who are homozygous for the recessive O allele express the H antigen but do not form A or B antigens as they lack both the glycosyltransferase enzymes for their formation. Mutant alleles of the corresponding FUT1 or FUT2 genes result in either a H– phenotype (Bombay phenotype, Oh) or a weak H phenotype (para Bombay) where the affected individual cannot form H, A or B antigens (Kaneko et al. 1997, Koda et al. 1997). The biosyntheses of the A, B and H antigens are described in this section (Ewald & Sumner 2016, Scharberg et al. 2016).
Evidence (PubMed): 27834485, 9299444, 9226185, 27599872

Parent pathway: Blood group systems biosynthesis

Steps in order:

Reaction 1: FUT2 transfers Fuc to Type 1 chains to form H antigen-sec
Type 1 chain + GDP-Fuc → GDP + O antigen
Compartment: Golgi lumen
Catalysed by: FUT2 [Golgi membrane], galactoside 2-alpha-L-fucosyltransferase activity (EC 2.4.1.69)
The H antigen is formed by the addition of a fucose (Fuc) sugar onto one of two precursor oligosaccharide sequences; Type 1 or Type 2 chains. Type 2 chains are found on red blood cells (RBCs), epithelial cells and endothelial cells whereas Type 1 chains are primarily found in bodily secretions. The FUT2 gene (aka Se gene) is expressed in secretory epithelial cells in salivary glands and the gastrointestinal tract and produces galactoside 2-α-L-fucosyltransferase 2 (FUT2 aka α-1,2-fucosyltransferase 2) which mediates the transfer of a Fuc sugar to the galactose (Gal) sugar of the Type 1 chain precursor Gal-β1,3-GlcNAc-β1,3-Gal-R (where R is a glycoprotein) to form the H antigen (Kelly et al. 1995, Koda et al. 1997). This is an essential step for subsequent formation of A and B antigens. Mutations that inactivate the FUT2 gene can result in the 'Bombay phenotype' where no A, B or H antigens are produced in secretions (Koda et al 1997b, Kelly et al. 1994).
Where:
  Type 1 chain = beta-D-Gal-(1->3)-beta-D-GlcNAc-(1->3)-alpha-D-Gal-yl group
  GDP-Fuc = GDP-beta-L-fucose(2-)
  O antigen = alpha-L-Fuc-(1->2)-beta-D-Gal-(1->3)-beta-D-GlcNAc-(1->3)-alpha-D-Gal-yl group
Evidence (PubMed): 9299444, 7912436, 7876235, 9219535
Followed by: step 2
Leads on, in another pathway, to: FUT2 transfers Fuc to LeA to form LeB (in Lewis blood group biosynthesis)

Reaction 2: H antigen-sec translocates from Golgi lumen to extracellular region
O antigen [Golgi lumen] → O antigen [extracellular region]
The H antigen in secretors (H antigen-sec) translocates from the Golgi lumen to the extracellular region by an unknown mechanism (Ewald & Sumner 2016). Here, it can be extended by the soluble forms of the histo-blood group ABO system transferase (sABO) enzymes.
Evidence (PubMed): 27599872
Followed by: step 3, step 4

Reaction 3: sABO-B:Mn2+ transfers Gal to H antigen-sec to form B antigen
UDP-Gal + O antigen → UDP + B antigen-sec
Compartment: extracellular region
Catalysed by: sABO-B:Mn2+, fucosylgalactoside 3-alpha-galactosyltransferase activity (EC 2.4.1.37)
As well as being a Golgi membrane resident, the histo-blood group ABO system transferase (ABO) can be proteolytically processed by an unknown protease into a soluble form, fucosylglycoprotein alpha-N-acetylgalactosaminyltransferase (sABO). A, B and AB individuals express glycosyltransferase activities that convert the H antigen to the A antigen (by addition of GalNAc), to the B antigen (by addition of Gal) or to the AB antigen (by the addition of both GalNAc and Gal). O group individuals lack such activity. Differences in four critical amino acids (176, 235, 266 and 268) alter the specificity from an A to a B glycosyltransferase (Yamamoto et al. 1990, Yamamoto & McNeill 1996, Seto et al. 1999, Alfaro et al. 2008). The soluble form of histo-blood group B transferase (sABO-B) utilises UDP-Gal to transfer galactose (Gal) to the H antigen formed via Type 1 chains to form the B antigen in secretors (B antigen-sec) (Patenaude et al. 2002, Persson et al. 2007).
Where:
  UDP-Gal = UDP-alpha-D-galactose(2-)
  B antigen-sec = alpha-L-Fuc-(1->2)-[alpha-D-Gal-(1->3)]-beta-D-Gal-(1->3)-beta-D-GlcNAc-(1->3)-alpha-D-Gal-yl group
  sABO-B:Mn2+ = complex of Soluble histo-blood group ABO system B transferase, Mn2+
  Soluble histo-blood group ABO system B transferase: with L-arginine 176 mutated, glycine 235 mutated, L-leucine 266 mutated, glycine 268 mutated
Evidence (PubMed): 10092863, 12198488, 8631849, 2333095, 18192272, 17259183

Reaction 4: sABO-A:Mn2+ transfers GalNAc to H antigen-sec to form A antigen-sec
UDP-GalNAc + O antigen → A antigen-sec + UDP
Compartment: extracellular region
Catalysed by: sABO-A:Mn2+, glycoprotein-fucosylgalactoside alpha-N-acetylgalactosaminyltransferase activity (EC 2.4.1.40)
As well as being a Golgi membrane resident, the histo-blood group ABO system transferase (ABO) can be proteolytically processed by an unknown protease into a soluble form, fucosylglycoprotein alpha-N-acetylgalactosaminyltransferase (sABO). A, B and AB individuals express glycosyltransferase activities that convert the H antigen to the A antigen (by addition of GalNAc), to the B antigen (by addition of Gal) or to the AB antigen (by the addition of both GalNAc and Gal). O group individuals lack such activity. Differences in four critical amino acids (176, 235, 266 and 268) alter the specificity from an A to a B glycosyltransferase (Yamamoto et al. 1990, Yamamoto & McNeill 1996, Seto et al. 1999, Alfaro et al. 2008). The soluble form of histo-blood group A transferase (sABO-A) utilises UDP-GalNAc to transfer N-acetylgalactosamine (GalNAc) to the H antigen formed via Type 1 chains to form the A antigen in secretors (A antigen-sec) (Patenaude et al. 2002, Persson et al. 2007).
Where:
  UDP-GalNAc = UDP-N-acetyl-D-galactosamine(2-)
  A antigen-sec = alpha-L-Fuc-(1->2)-[alpha-D-GalNAc-(1->3)]-beta-D-Gal-(1->3)-beta-D-GlcNAc-(1->3)-alpha-D-Gal-yl group
  sABO-A:Mn2+ = complex of sABO-A, Mn2+
Evidence (PubMed): 10092863, 12198488, 2333095, 8631849, 18192272, 17259183

Reaction 5: FUT1 transfers Fuc to Type 2 chains to form H antigen-RBC
Type 2 chain + GDP-Fuc → GDP + O antigen
Compartment: Golgi lumen
Catalysed by: FUT1 [Golgi membrane], fucosyltransferase activity (EC 2.4.1)
The H antigen is formed with the addition of a fucose (Fuc) sugar onto one of two precursor oligosaccharide sequences, Type 1 (RBCs) or Type 2 (secreted) chains. The FUT1 gene (aka H gene) found in hematopoietic cells produces galactoside 2-α-L-fucosyltransferase 1 (FUT1 aka α-1,2-fucosyltransferase 1) which mediates the transfer of a fucose (Fuc) sugar to the galactose (Gal) sugar of the Type 2 chain precursor Gal-β1,4-GlcNAc-β1,3-Gal-R (where R is a glycosphingolipid) to form the H antigen (Larsen et al. 1990). This is an essential step for subsequent formation of A and B antigens. Mutations that inactivate the FUT1 gene can result in the 'Bombay phenotype' where no A, B or H antigens are produced on RBCs (Koda et al 1997, Kaneko et al. 1997).
Where:
  Type 2 chain = alpha-D-Gal-(1->3)-alpha-D-GlcNAc-(1->4)-D-Gal-yl group
Evidence (PubMed): 9299444, 2118655, 9226185
Followed by: step 7, step 6
Leads on, in another pathway, to: FUT2 transfers Fuc to LeX to form LeY (in Lewis blood group biosynthesis)

Reaction 6: ABO-A:Mn2+ transfers GalNAc to H antigen-RBC to form A antigen-RBC
O antigen + UDP-GalNAc → A antigen + UDP
Compartment: Golgi lumen
Catalysed by: ABO-A:Mn2+ [Golgi membrane], glycoprotein-fucosylgalactoside alpha-N-acetylgalactosaminyltransferase activity (EC 2.4.1.40)
The histo-blood group ABO system transferase (ABO) is the basis of the ABO blood group system. A, B and AB individuals express a glycosyltransferase activity that converts the H antigen to the A antigen (by addition of GalNAc), to the B antigen (by addition of Gal) or to the AB antigen (by the addition of both GalNAc and Gal). O group individuals lack such activity. Differences in four critical amino acids (176, 235, 266 and 268) alter the specificity from an A to a B glycosyltransferase (Yamamoto et al. 1990, Yamamoto & McNeill 1996, Seto et al. 1999, Alfaro et al. 2008). The histo-blood group A transferase (ABO-A) utilises UDP-GalNAc to transfer N-acetylgalactosamine (GalNAc) to the H antigen formed via Type 2 chains to form the A antigen (Patenaude et al. 2002, Persson et al. 2007).
Where:
  A antigen = alpha-D-GalNAc-(1->3)-[alpha-L-Fuc-(1->2)]-beta-D-Gal-(1->4)-beta-D-GlcNAc-(1->3)-alpha-D-Gal-yl group
  ABO-A:Mn2+ = complex of ABO-A, Mn2+
Evidence (PubMed): 10092863, 12198488, 2333095, 8631849, 18192272, 17259183

Reaction 7: ABO-B:Mn2+ transfers Gal to H antigen-RBC to form B antigen-RBC
UDP-Gal + O antigen → B antigen + UDP
Compartment: Golgi lumen
Catalysed by: ABO-B:Mn2+ [Golgi membrane], fucosylgalactoside 3-alpha-galactosyltransferase activity (EC 2.4.1.37)
The histo-blood group ABO system transferase (ABO) is the basis of the ABO blood group system. A, B and AB individuals express glycosyltransferase activity that converts the H antigen to the A antigen (by addition of GalNAc), to the B antigen (by addition of Gal) or to the AB antigen (by the addition of both GalNAc and Gal). O group individuals lack such activity. Differences in four critical amino acids (176, 235, 266 and 268) alter the specificity from an A to a B glycosyltransferase (Yamamoto et al. 1990, Yamamoto & McNeill 1996, Seto et al. 1999, Alfaro et al. 2008). The histo-blood group B transferase (ABO-B) utilises UDP-Gal to transfer galactose (Gal) to the H antigen formed via Type 2 chains to form the B antigen (Patenaude et al. 2002, Persson et al. 2007).
Where:
  B antigen = alpha-D-Gal-(1->3)-[alpha-L-Fuc-(1->2)]-beta-D-Gal-(1->4)-beta-D-GlcNAc-(1->3)-alpha-D-Gal-yl group
  ABO-B:Mn2+ = complex of ABO-B, Mn2+
  ABO-B: with L-arginine 176 mutated, glycine 235 mutated, L-leucine 266 mutated, glycine 268 mutated
Evidence (PubMed): 10092863, 12198488, 8631849, 2333095, 18192272, 17259183

Members (3): ABO, FUT1, FUT2